Organism: Alcaligenaceae
Source: RegPrecise 3
Regulator type: Transcription factor
Regulation mode: repressor (activator)
Genomes: Bordetella bronchiseptica RB50 (2 genes); Bordetella petrii DSM 12804 (3 genes); Bordetella avium 197N (2 genes)
Most common sites: ATGACTATTACTCAT, ATGAGTAATAGTCAT, ATGAATAATACTCAA, ATGACTATTATTCAT, ATGAATAATAGTCAT, TTGAGTATTATTCAT

Regulated gene orthologs, most conserved first:
- metE (5-methyltetrahydropteroyltriglutamate--homocysteine methyltransferase (EC 2.1.1.14)): 3 of 3 genomes (BB2079, Bpet2059, BAV2306)
- metR (Homocysteine-responsive transcriptional regulator of methionine metabolism, LysR family): 3 of 3 genomes (BB2078, Bpet2058, BAV2307)
- glyA (Serine hydroxymethyltransferase (EC 2.1.2.1)): 1 of 3 genomes (Bpet0614)

Regulog: MetR - Alcaligenaceae
Biological process: Methionine biosynthesis
Effector: Homocysteine
Regulator family: LysR
